Pathway figure: Metabolic alternatives to the 4,5-seco pathway proposed for estrogen mineralisation/biotransformation in different bacterial species
Paper: Steroids as Environmental Compounds Recalcitrant to Degradation: Genetic Mechanisms of Bacterial Biodegradation Pathways. Elías R. Olivera, et al. Genes (Basel). 2019 Jul;10(7):512. PMC6678751, F9
